LINC01920 (Homo sapiens): relations recorded in Comparative Toxicogenomics Database

LINC01920 is affected by Lactic Acid [PMID 30851411].